Straboviridae RNA ligase 1
KEGG ortholog K18961
Symbol: rnlA
EC: 6.5.1.3

[Pathways]
Virion - Bacteriophages T4 and T7 (map03259)

[Functional classification]
KEGG Orthology (KO) > Brite Hierarchies > Viral protein families > Viral proteins
Enzymes > 6. Ligases > 6.5  Forming phosphoric-ester bonds > 6.5.1  Ligases that form phosphoric-ester bonds (only sub-subclass identified to date) > 6.5.1.3  RNA ligase (ATP)
Viral proteins > dsDNA viruses (phages) > Escherichia phage

[References]
Bullard DR and Bowater RP. Direct comparison of nick-joining activity of the nucleic acid ligases from bacteriophage T4. Biochem J 398:135-44 (2006) doi:10.1042/BJ20060313
